Relations between molecules in a Homo sapiens pathway from INOH.
Pathway Commons derived these pairs by rule from the database's reactions. Any PMIDs belong to those reactions, and may not test the pair. Where INOH names a whole class, such as kinases, every member is listed, tested or not.

presqualene diphosphate is consumed under control of FDFT1 [PMID 10896663].
2-trans,6-trans-farnesyl diphosphate is consumed under control of FDFT1.
presqualene diphosphate is used to produce squalene [PMID 10896663].
2-trans,6-trans-farnesyl diphosphate is used to produce presqualene diphosphate.
FDFT1 controls production of squalene [PMID 1318747, 7864626, 10896663]; presqualene diphosphate [PMID 10896663].

Genes (1): FDFT1
Small molecules (3): 2-trans,6-trans-farnesyl diphosphate; presqualene diphosphate; squalene

Pathway: 2 Farnesyl diphosphate + NADPH => NADP+ + Squalene + 2 Pyrophosphate ( Steroids metabolism )